Nepafenac Drug Metabolism (PW132491)

Organism: Homo sapiens
Category: Metabolic

Summary:
Nepafenac is a drug that is not metabolized by the human body as determined by current research and biotransformer analysis. Nepafenac passes through the liver and is then excreted from the body mainly through the kidney.

Proteins:
Solute carrier organic anion transporter family member 1B1 (SLCO1B1, Q9Y6L6)

Compounds and other labels in the diagram:
Liver; Nepafenac

References:
PMID 29126136